Organism: Buchnera aphidicola subsp. Schizaphis graminum (strain Sg)

Sub-pathway: 2-hydroxy-3-oxobutyl phosphate from D-ribulose 5-phosphate
Step 1 of 1: 3,4-dihydroxy-2-butanone 4-phosphate synthase, gene ribB (BUsg_056), UniProt Q8KA55, EC 4.1.99.12
  D-ribulose 5-phosphate = (2S)-2-hydroxy-3-oxobutyl phosphate + formate + H(+) [RHEA:18457]
  Cofactors: Mg(2+), Mn(2+)
  Function: Catalyzes the conversion of D-ribulose 5-phosphate to formate and 3,4-dihydroxy-2-butanone 4-phosphate.
  Evidence for the pathway: by sequence model

Sub-pathway: 5-amino-6-(D-ribitylamino)uracil from GTP
Step 1 of 4: GTP cyclohydrolase-2, gene ribA (BUsg_261), UniProt Q8K9Q0, EC 3.5.4.25
  GTP + 4 H2O = 2,5-diamino-6-hydroxy-4-(5-phosphoribosylamino)-pyrimidine + formate + 2 phosphate + 3 H(+) [RHEA:23704]
  Cofactors: Zn(2+)
  Evidence for the pathway: by sequence model
Step 2 of 4: Diaminohydroxyphosphoribosylamino-pyrimidine deaminase, gene ribD1 (BUsg_445), UniProt Q8K9A4, EC 3.5.4.26
  2,5-diamino-6-hydroxy-4-(5-phosphoribosylamino)-pyrimidine + H2O + H(+) = 5-amino-6-(5-phospho-D-ribosylamino)uracil + NH4(+) [RHEA:21868]
  Cofactors: Zn(2+)
Step 3 of 4: 5-amino-6-(5-phosphoribosylamino)uracil reductase, gene ribD2 (BUsg_446), UniProt Q8K9A3, EC 1.1.1.193
  5-amino-6-(5-phospho-D-ribitylamino)uracil + NADP(+) = 5-amino-6-(5-phospho-D-ribosylamino)uracil + NADPH + H(+) [RHEA:17845]

Sub-pathway: riboflavin from 2-hydroxy-3-oxobutyl phosphate and 5-amino-6-(D-ribitylamino)uracil
Step 1 of 2: 6,7-dimethyl-8-ribityllumazine synthase, gene ribH (BUsg_443), UniProt Q8K9A6, EC 2.5.1.78
  (2S)-2-hydroxy-3-oxobutyl phosphate + 5-amino-6-(D-ribitylamino)uracil = 6,7-dimethyl-8-(1-D-ribityl)lumazine + phosphate + 2 H2O + H(+) [RHEA:26152]
  Evidence for the pathway: by sequence model
Step 2 of 2: Riboflavin synthase, gene ribE (BUsg_104), UniProt Q8KA22, EC 2.5.1.9
  2 6,7-dimethyl-8-(1-D-ribityl)lumazine + H(+) = 5-amino-6-(D-ribitylamino)uracil + riboflavin [RHEA:20772]
  Function: Catalyzes the dismutation of two molecules of 6,7-dimethyl-8-ribityllumazine, resulting in the formation of riboflavin and 5-amino-6-(D-ribitylamino)uracil.

Pathway: riboflavin biosynthesis (cofactor biosynthesis) in Buchnera aphidicola subsp. Schizaphis graminum (strain Sg).
